Serotonin reuptake inhibitor response
Organism: Daphnia magna. WikiPathways WP5237.
Classified as: serotonin metabolic pathway

Various biological pathways affected in response to exposure to serotonin reuptake inhibitors. After exposure the genes lace, cDASE, GlcT-1, ldh, Acon, Ddc, Fbp, and thiolase are upregulated, while Pfk, UGP, and ATPC are downregulated.

Interactions (the order is not curated; it follows the arrows of the diagram):
1. glycogen => D-glucose-1-p (catalysed by GlyP)
2. D-glucose-1-p => UDP-glucose (catalysed by UGP)
3. D-glucose-1-p => Pyruvate (catalysed by Pfk)
4. Pyruvate => D-glucose-1-p (catalysed by Fbp)
5. Pyruvate => Acetyl-CoA
6. Acetyl-CoA => 3-oxo-hexanoyl-CoA
7. Acetyl-CoA => citrate
8. 3-oxo-hexanoyl-CoA => Fatty acid
9. citrate => cis-aconitate (catalysed by Acon)
10. cis-aconitate => isocitrate (catalysed by Acon)
11. isocitrate => oxalosuccinate (catalysed by ldh)
12. oxalosuccinate => 2-oxoglutarate (catalysed by ldh)
13. oxaloacetate => citrate (catalysed by ATPC)
14. tryptamine => tryptamine (catalysed by Ddc)
15. Metabolite => ceramide (catalysed by lace)
16. ceramide => sphingosine (catalysed by cDASE)
17. ceramide => [Glycospingolipids biosynthesis] (catalysed by GlcT-1)

Also drawn, without a connecting line: thiolase

Genes and proteins (8): Pfk, GlyP, UGP, Fbp, thiolase, Ddc, Acon, lace

Metabolites: cis-aconitate, sphingosine, D-glucose-1-p, glycogen, UDP-glucose, Pyruvate, Acetyl-CoA, citrate, 3-oxo-hexanoyl-CoA, Fatty acid, tryptamine, isocitrate, oxalosuccinate, 2-oxoglutarate, oxaloacetate, ceramide, Metabolite

Linked pathways: Starch and sucrose metabolism; Glycolysis; Lipid metabolism; Tryptophan metabolism; Glycospingolipids biosynthesis; Sphingolipids biogenesis
References:
- Campos B et al. (2013) Identification of metabolic pathways in Daphnia magna explaining hormetic effects of selective serotonin reuptake inhibitors and 4-nonylphenol using transcriptomic and phenotypic responses. Environ Sci Technol. PMID 23855649